A pathway in Rattus norvegicus.

How the pathway is wired:
- IL2RB -- Il2rg
- Il2rg leads to Jak3
- Jak3 leads to Ptk2b
- Jak3 leads to Jak1
- Jak3 leads to Stam
- Jak1 -- Jak1
- D leads to Pik3r2
- D leads to Ptpn11
- D leads to Cbl
- Cbl leads to Grb2
- Grb2 leads to Sos1
- D leads to Lyn
- Lyn leads to Mapk3
- Mapk3 leads to Plcb1
- Mapk3 leads to Mapk3 (dashed line)
- D leads to Jak3
- Fyn leads to Pik3r2
- Shc1 leads to Grb2
- SHB leads to Pik3r1
- Crkl leads to Cbl
- Akt1 leads to Akt1 (dashed line)
- Socs3 -- Lyn
- Ptpn6 leads to IL2RB
- Ptpn6 leads to Jak1
- Ptpn6 leads to Jak3
- Ptpn6 leads to Irs2
- Gab2 leads to Pik3r1
- D leads to Raf1
- Stam2 leads to Stat3
- Chuk -- D
- D leads to Stam2
- Tert leads to Mtor
- Tert leads to Rps6kb1
- Tert leads to Tert (dashed line)
- Rps6kb1 leads to Rela
- Rps6kb1 leads to Nfkb1
- Rela leads to Rela (dashed line)
- Nfkb1 leads to Nfkb1 (dashed line)
- D leads to Stat3
- D -- Map2k1
- Map2k1 leads to Mapkapk2
- Map2k1 leads to Mapk9
- Map2k1 leads to Mapk14
- Stat5a leads to Stat5b
- Stat5a leads to Stat5a (dashed line)
- Stat5b leads to Stat5a
- Stat5b leads to Stat5b (dashed line)
- Map2k2 -- Map2k1
- Map2k2 leads to Mapk8
- Ybx1 leads to Ybx1 (dashed line)
- Mapk1 leads to Plcb1
- Mapk1 leads to Mapk1 (dashed line)
- Il2ra leads to Icam1
- D leads to Fyn
- Itm2b leads to Bcl2
- Jak2 -- Jak3
- Hsp90aa1 leads to Akt1
- Akt1 leads to Tert
- Akt1 leads to Foxo3
- Nr3c1 leads to Stat5b
- Nmi -- Stat5a
- Nmi leads to Stat5a
- Ets1 leads to Stat5b
- Ets2 leads to Stat5b

Also drawn, without a connecting line: Pik3cb; Pik3cd; Pik3cg

Members (76): Il2, Stat5b, Jak3, Crk, Vav1, Stat1, Creb1, Ets2, Lyn, Akt1, Tert, Cish, Ets1, Ptpn11, Rack1, Socs1, Stat5a, Shb, Pik3cd, Eif4e, Cbl, Stam, Lck, Il2rb, Il2ra, Raf1, Cd53, Icam1, Mtor, Eif3b, Jak1, Grb2, Map2k1, Syk, Bcl2, Mknk1, Pik3r1, Socs3, Ifna5, Pik3cb, Itm2b, Mapk8, Gab2, Stat3, Chuk, Ptk2b, Jak2, Ybx1, Pik3r2, Nr3c1, Plcb1, Rela, Pik3ca, Il2rg, Stam2, Nfkb1, Prkcz, Map2k2, Nmi, Fyn, Kras, Mapk9, Mapkapk2, Mapk1, Rps6kb1, Pik3cg, Crkl, Sos1, Mapk14, Hsp90aa1, Mapk3, Irs1, Foxo3, Ptpn6, Shc1, Irs2

This is the pathway: IL-2 signaling pathway
Organism: Rattus norvegicus. WikiPathways WP569.
This pathway was inferred from Homo sapiens pathway WP49(r20779)] with a 95% conversion rate.
Classified as: interleukin-2 signaling pathway

IL-2 is a multifunctional cytokine with pleiotropic effects on several cells of the immune system. IL-2 was originally discovered as a T cell growth factor, but it was also found to have actions related to B cell proliferation, and cytolytic activity of natural killer cells. IL-2 also activates lymphokine activated killer cells. In contrast to its proliferative effects, IL-2 also has potent activity in a process known as activation-induced cell death. More recently, IL-2 was shown to promote tolerance through its effects on regulatory T cell development. IL-2 clinically has anti-cancer effects as well as utility in supporting T cell numbers in HIV/AIDS. There are three classes of IL-2 receptors, binding IL-2 with low, intermediate, or high-affinity. The low affinity receptor (IL-2Rα alone) is not functional; signaling by IL-2 involves either the high affinity hetero-trimeric receptor containing IL-2Rα, IL-2Rβ and the common cytokine receptor gamma chain (originally named IL-2Rγ and now generally denoted as γc) or the intermediate affinity heterodimeric receptor composed of IL-2Rβ and γc. IL-2 stimulation induces the activation of the Janus family tyrosine kinases JAK1 and JAK3, which associate with IL-2Rβ and γc, respectively. These kinases in turn phosphorylate IL-2Rβ and induce tyrosine phosphorylation of STATs (signal transducers and activators of transcription) and various other downstream targets. The downstream signaling pathways activated by IL-2 also involves mitogen-activated protein kinase and phosphoinositide 3-kinase signaling modules, leading to both mitogenic and anti-apoptotic signals.
Please access this pathway at NetSlim database. NetPath is a collaborative project between PandeyLab at Johns Hopkins University (http://pandeylab.igm.jhmi.edu) and the Institute of Bioinformatics (http://www.ibioinformatics.org). If you use this pathway, please cite the NetPath website until the pathway is published.

Diagram labels: Accession Number: NetPath 14; Receptor; Ligand; Molecule in the pathway; Proteins in a complex interaction; CY -> PM; Enzyme complex; Molecular association; (Protein-protein interaction); Reactions through unknown mechanisms/molecules; PM -> CY; Phosphorylation; Autophosphorylation; Acetylation; Deacetylation; Glycosylation; Methylation; Demethylation; Palmitolyation; Dephosphorylation; Proteolytic cleavage; Sumoylation; Desumoylation; Ubiquitination; Deubiquitination; Activation; Inhibition; Recruitment; CY -> NU; Control; Translocation; Cytoplasm; Extracellular; Endosome; Endoplasmic reticulum; Golgi apparatus; Mitochondrion; Nucleus; Plasma membrane
References:
- Kandasamy K et al. (2010) NetPath: a public resource of curated signal transduction pathways. Genome Biol. PMID 20067622